Curated chemical-gene interactions, Comparative Toxicogenomics Database
Organism: Homo sapiens

The compound results in increased activity of protein:
- ADRB2 (PMID 34601065)

Interactions in context:
- ICI 118551 inhibits the reaction [the compound results in increased activity of ADRB2 protein] (PMID 34601065)

Effects on cell and tissue processes:
- [the compound results in increased activity of ADRB2 protein] which results in increased positive regulation of CREB transcription factor activity, in HEK293 Cells (PMID 34601065)
- ICI 118551 inhibits the reaction [[the compound results in increased activity of ADRB2 protein] which results in increased positive regulation of CREB transcription factor activity], in HEK293 Cells (PMID 34601065)

Compound: clenproperol (MeSH C000624962)
